One subsystem of Published model iCB925, a genome-scale metabolic model of an organism that the file does not name: 2 reactions and 3 genes.
The model file names no subsystems; reactions are grouped by the subsystem or pathway that their identifiers have in BiGG, VMH, KEGG or MetaCyc, so a group may be only a fragment of its pathway.

- bgly + h2o <=> bz + gly in the cytoplasm. N-Benzoylglycine amidohydrolase (EC 3.5.1.32), encoded by Cbei_2229 or Cbei_1386.
- akg + phe-D <=> glu-D + phpyr in the cytoplasm. PHETA2, encoded by Cbei_2762.

Subsystem: Phenylalanine metabolism